Organism: Homo sapiens
Assembly: Heterotetramer

Components:
1. RBX1 (E3 ubiquitin-protein ligase RBX1, UniProt P62877), 1 copy
2. SKP1 (S-phase kinase-associated protein 1, UniProt P63208), 1 copy
3. CUL1 (Cullin-1, UniProt Q13616), 1 copy
4. FBXL5 (F-box/LRR-repeat protein 5, UniProt Q9UKA1), 1 copy

EC: 2.3.2.27
PDB structures: 1LDJ
Evidence: physical interaction evidence used in manual assertion (ECO:0000353); intact:EBI-46418605
References: PMID 34445249, PMID 19762597, PMID 33234069, PMID 11961546, PMID 15520277

Complex: SCF E3 ubiquitin ligase complex, FBXL5 variant
Complex Portal accession: CPX-2239
Also called: CRL1-FBXL5 complex; SCF-FBXL5 complex

E3 ubiquitin ligase which catalyzes the transfer of ubiquitin from an E2 enzyme to a substrate bound to a substrate receptor by promoting the formation of an isopeptide bond between the Ub carboxy-terminus and specific lysine side chains on the substrate. SCF-FBXL5 target proteins include the iron regulatory protein IRP2 (P48200). The stability of FBXL5 increases under iron- and oxygen-replete conditions and decreases with iron depletion. This differential stability is mediated by an iron- and oxygen-binding hemerythrin domain (IPR012312) that acts as a ligand-dependent regulatory potentially linking iron sensing via the FBXL5 hemerythrin domain, IRP2 regulation, and cellular responses to maintain mammalian iron homeostasis.

Properties: The cullin protein (CUL1) acts as an assembly factor that provides a scaffold for assembly of a RING box-domain protein (RBX1), the adaptor protein (SKP1) and a substrate receptor. CUL1 consists of an N-terminal helical region that adopts a long stalk-like structure and binds the SKP1-F box protein, and a C-terminal globular domain that binds RBX1. CUL1 binds the SKP1-F box protein complex through the N-terminal portion of its first cullin repeat interacting with both SKP1 and the F-box motif

Gene Ontology: SCF-dependent proteasomal ubiquitin-dependent protein catabolic process (GO:0031146); ubiquitin binding (GO:0043130); SCF ubiquitin ligase complex (GO:0019005); ubiquitin protein ligase activity (GO:0061630); intracellular iron ion homeostasis (GO:0006879)